An enzyme

[Reaction]
- (5Z,8Z,11Z,14Z,17Z)-icosapentaenoate = (5Z,7E,9E,14Z,17Z)-icosapentaenoate

[Reactions in KEGG]
- (5Z,8Z,11Z,14Z,17Z)-Icosapentaenoic acid <=> (5Z,7E,9E,14Z,17Z)-Icosapentaenoate (R06502)

[Substrates]
- (5Z,8Z,11Z,14Z,17Z)-icosapentaenoate

[Products]
- (5Z,7E,9E,14Z,17Z)-icosapentaenoate

Name of this enzyme: polyenoic fatty acid isomerase
EC 5.3.3.13
Class: Isomerases > Intramolecular oxidoreductases > Transposing C=C bonds
Systematic name: (5Z,8Z,11Z,14Z,17Z)-icosapentaenoate Delta8,11-Delta7,9-isomerase (trans-double-bond-forming)
Also called: PFI; eicosapentaenoate cis-Delta5,8,11,14,17-eicosapentaenoate cis-Delta5-trans-Delta7,9-cis-Delta14,17 isomerase; (5Z,8Z,11Z,14Z,17Z)-eicosapentaenoate Delta8,11-Delta7,8-isomerase (incorrect); (5Z,8Z,11Z,14Z,17Z)-eicosapentaenoate Delta8,11-Delta7,9-isomerase (trans-double-bond-forming)

[Comment]
- The enzyme from the red alga Ptilota filicina catalyses the isomerization of skip dienes (methylene-interrupted double bonds) in a broad range of fatty acids and fatty-acid analogues, such as arachidonate and gamma-linolenate, to yield a conjugated triene.

[Orthologs]
- polyenoic fatty acid isomerase (PFI, K20706)

[History]
- EC 5.3.3.13 created 2004

[References]
- Wise ML et al. Biosynthesis of conjugated triene-containing fatty acids by a novel isomerase from the red marine alga Ptilota filicina. Biochemistry 33:15223-32 (1994) PMID:7803384
- Wise ML et al. Synthesis and cannabinoid receptor binding activity of conjugated triene anandamide, a novel eicosanoid. Experientia 52:88-92 (1996) PMID:8575565
- Wise ML et al. Characterization of the substrate binding site of polyenoic fatty acid isomerase, a novel enzyme from the marine alga Ptilota filicina. Biochemistry 36:2985-92 (1997) PMID:9062129
- Zheng W et al. Polyenoic fatty acid isomerase from the marine alga Ptilota filicina: protein characterization and functional expression of the cloned cDNA. Arch Biochem Biophys 401:11-20 (2002) PMID:12054482
